ZNF622: innate immunity interactions
Curated in InnateDB. Organism: Homo sapiens.

- APP physically associates with ZNF622 (physical association). protein array, PMID 21832049